Pathway: hydrogen sulfide biosynthesis
Organism: Methylocella silvestris (strain DSM 15510 / CIP 108128 / LMG 27833 / NCIMB 13906 / BL2)

Class: Sulfur metabolism

Sub-pathway: hydrogen sulfide from sulfite (NADPH route)
Step 1 of 1: Sulfite reductase [NADPH] hemoprotein beta-component, gene cysI (Msil_2426), UniProt B8EKI5, EC 1.8.1.2
  hydrogen sulfide + 3 NADP(+) + 3 H2O = sulfite + 3 NADPH + 4 H(+) [RHEA:13801]
  Cofactors: siroheme, [4Fe-4S] cluster
  Function: Component of the sulfite reductase complex that catalyzes the 6-electron reduction of sulfite to sulfide. This is one of several activities required for the biosynthesis of L-cysteine from sulfate.
  Evidence for the pathway: by sequence model
